Organism: Bos taurus
Type: enzyme
General function: Involved in nucleic acid binding

## Associated metabolites
trans-Aconitic acid; Zinc

Protein: ZNF131 protein (gene ZNF131, UniProt A6QR64, BMDBP01751)